Ortholog: glucan endo-1,6-beta-glucosidase
KEGG ortholog K22277
Symbol: EXGB
EC: 3.2.1.75

## Functional classification
  KEGG Orthology (KO) > Not Included in Pathway or Brite > Unclassified: metabolism > Enzymes with EC numbers
  Enzymes > 3. Hydrolases > 3.2  Glycosylases > 3.2.1  Glycosidases, i.e. enzymes that hydrolyse O- and S-glycosyl compounds > 3.2.1.75  glucan endo-1,6-beta-glucosidase

## Cross-references
  GO: 0046557
  CAZy: GH5

## References
  Bauer S et al. Development and application of a suite of polysaccharide-degrading enzymes for analyzing plant cell walls. Proc Natl Acad Sci U S A 103:11417-22 (2006) PMID:16844780
